Wax and plasmalogen biosynthesis

Organism: Homo sapiens
Source: Reactome R-HSA-8848584; GO: lipid metabolic process (GO:0006629)

Waxes are esters of long chain fatty acids and long chain fatty alcohols that play an important role in protecting the skin surface from drying and abrasion (Cheng & Russell 2004a,b). Plasmalogens are an abundant subclass of phospholipids. While their functions are not well understood, defects in their metabolism are associated with serious human disease (de Vet et al. 1999; Nagan and Zoeller 2001). The biosynthesis of these two classes of molecules both start with the reduction of palmitoyl-CoA (PALM-CoA) to hexadecan-1-ol (HXOL) so it is convenient to group them here.
References, PMID: 10553003, 15220348, 11275267, 15220349

Parent pathway: Metabolism of lipids
Child pathways:
- Wax biosynthesis
- Plasmalogen biosynthesis

Genes (sub-pathways included) (7): AGPS, AWAT1, AWAT2, DHRS7B, FAR1, FAR2, GNPAT